Candidate Homo sapiens genes, from OCR of the figure and alias matching: CXCL9, HMGB1, CXCL10, TREX1, P2RX7, CD40, CXCR3, TLR4, TLR3, FLT3, CGAS, NLRP3, FLT3LG

Caption: The role of DCs in cancer therapies. (A) Tumor-cell deaths, induced by radiation therapy and chemotherapy, release various molecules activating or inhibiting immune responses of DCs in TME. As binding to TLR4, HMGB1 can elicit the activation of DCs. ATP binds to P2X7 receptor, triggering NLRP3 inflammasome and promoting IL-1β secretion. Tumor-derived DNA also induces a cGAS-STING pathway leading to DC activation. However, Trex1 suppresses the cGAS-STING pathway by degrading tumor-derived DNA. (B) DCs can increase the efficacy of adoptive T-cell therapy. CXCL9 and CXCL10 chemokines produced by DCs promote T-cell recruitment into tumor sites. CD40-CD40L interactions between DCs and T cells intensify the activation of T cells. (C) In terms of ICB therapy, IL-12 produced by DCs is required for PD-1 blockade. At the same time, DCs must sense IFN-r produced by T cells. Because improved DC functions can elevate the efficacy of ICB therapy, DC-activating adjuvants are combined with ICB, such as aCD40 antibody, poly I:C, FLT3-LG, and cGAMP.
Paper: The role of dendritic cells in tumor microenvironments and their uses as therapeutic targets. Chae Won Kim, et al. BMB Rep. 2021 Jan 31;54(1):31-43. PMC7851442, F2
Pathway figure: DCs in cancer therapies
